Operon: cdd to recO operon
Species: Bacillus subtilis 168
Database: SubtiWiki

Genes in order:
1. cdd (BSU_25300): cytidine deaminase
2. era (BSU_25290): GTP-binding protein
3. yqzL (BSU_25289): unknown
4. recO (BSU_25280): mediator of RecA binding to ssDNA

Sigma factor: sigA, sigB
